AIPL1
Organism: Homo sapiens
Identifier: Q9NZN9
Protein name: Aryl-hydrocarbon-interacting protein-like 1

Regulation collected from pathway and interaction resources:
- Binding partners, no direction known: NUB1 [BioGRID, HINT, HPRD, Lit-BM-17; PMID 15180275, 22347407, 12374762, 15081406]

Intercellular roles and location: intracellular